Pathway figure: Later steps of the biosynthetic pathway for adenosine (2) and the proposed pathway for formycin A (1) formation
Paper: Identification of the Formycin A Biosynthetic Gene Cluster from Streptomyces kaniharaensis Illustrates the Interplay between Biological Pyrazolopyrimidine Formation and de novo Purine Biosynthesis. Shao-An Wang, et al. J Am Chem Soc. 2019 Apr 17;141(15):6127-6131. PMC6612245, F1
